Pathway figure: Neonate with ornithine aminotransferase deficiency; insights on the hyperammonemia-associated biochemical phenotype of gyrate atrophy
Paper: A neonate with ornithine aminotransferase deficiency; insights on the hyperammonemia-associated biochemical phenotype of gyrate atrophy. Aneta Kaczmarczyk, et al. Mol Genet Metab Rep. 2022 Jun;31:100857. PMC9248225, F2

Caption: Ornithine and arginine synthesis in human small intestine enterocytes. The ornithine and arginine synthetic pathway spans the mitochondrial matrix and cytosol of enterocytes. In neonates the expression of arginase in these cells is minimal so that the synthesized arginine is available for protein synthesis, nitric oxide synthesis and export into the portal circulation. Abbreviations: AcCoA, acetyl-CoA, αKG, alpha-ketoglutarate; Arg, arginine; ASA, argininosuccinate; CAP, carbamyl phosphate; Cit, Citrulline; Gln, glutamine; Glu, glutamate; NAG, N-acetylglutamate; NH4, ammonium; Orn, ornithine; P5C, Δ1- pyrroline-5-carboxylate; Pro, proline. The numbers refer to enzymes and/or transporters: 1, proline dehydrogenase; 2, P5C synthase, short form; 3, glutaminase; 4, ornithine aminotransferase; 5, NAG synthase; 5, ornithine transcarbamylase; 6, CAP synthase 1; 7, ornithine carrier 1; 8, ASA synthase; 9, ASA lyase. Dashed lines represent positive (- - ->) or negative (—|) small regulation of enzymatic activity [].
